CDPtyvelose (cpd02265) in ModelSEED biochemistry

formula C15H23N3O14P2, charge -2, mass 531.0; SMILES C[C@H]1O[C@H](OP(=O)([O-])OP(=O)([O-])OC[C@H]2O[C@@H](n3ccc(N)nc3=O)[C@H](O)[C@@H]2O)[C@@H](O)C[C@@H]1O; InChIKey JHEDABDMLBOYRG-LLWSESFUSA-L

Synonyms: CDP-3,6-dideoxy-D-arabino-hexose; CDP-3,6-dideoxy-D-mannose; CDP-3,6-dideoxy-alpha-D-mannose; CDP-alpha-D-tyvelose; CDP-alpha-D-tyvelose(2-); CDP-alpha-tyvelose; CDP-tyvelose

KEGG C03599; MetaCyc CPD-9698; ChEBI 88041

Formed in:
- CDPparatose <=> CDPtyvelose (rxn02975, EC 5.1.3.10)
Consumed in:
- CDPtyvelose + D-Mannosyl-L-rhamnosyl-D-galactose-1-diphospholipid <=> H+ + CDP + alpha-D-Tyv-(1->3)-alpha-D-Man-(1->4)-alpha-L-Rha-(1->3)-alpha-D-Gal-di-trans,octa-cis-undecaprenyl diphosphate (rxn55928)
- CDPtyvelose + beta-D-Man-(1->4)-alpha-L-Rha-(1->3)-alpha-D-Gal-diphospho-di-trans,octa-cis-undecaprenol <=> H+ + CDP + alpha-D-Tyv-(1->3)-beta-D-Man-(1->4)-alpha-L-Rha-(1->3)-alpha-D-Gal-PP-Und (rxn59034)